MNXR202558: reaction in the MetaNetX namespace

Reaction: 3-methyl-2-aminobutane (MNXM1379577) + NADP(+) (MNXM5) + H2O (WATER) = H(+) (MNXM1) + 3-methylbutan-2-one (MNXM36620) + NH4(+) (MNXM729302) + NADPH (MNXM738702)
Mass and charge balanced.
Compounds:
- 3-methyl-2-aminobutane (MNXM1379577; chebi:195480), C5H14N, charge 1, SMILES CC(C)C(C)[NH3+]
- NADP(+) (MNXM5; chebi:58349), C21H25N7O17P3, charge -3, SMILES NC(=O)C1=CC=C[N+]([C@@H]2O[C@H](COP(=O)([O-])OP(=O)([O-])OC[C@H]3O[C@@H](N4C=NC5=C4N=CN=C5N)[C@H](OP(=O)([O-])[O-])[C@@H]3O)[C@@H](O)[C@H]2O)=C1
- H2O (WATER; mnx:WATER), H2O, charge 0, SMILES [H]O[H]
- H(+) (MNXM1; mnx:PROTON), H, charge 1, SMILES [H+]
- 3-methylbutan-2-one (MNXM36620; chebi:179699), C5H10O, charge 0, SMILES CC(=O)C(C)C
- NH4(+) (MNXM729302; chebi:28938), H4N, charge 1, SMILES [H][N+]([H])([H])[H]
- NADPH (MNXM738702; chebi:57783), C21H26N7O17P3, charge -4, SMILES NC(=O)C1=CN([C@@H]2O[C@H](COP(=O)([O-])OP(=O)([O-])OC[C@H]3O[C@@H](N4C=NC5=C4N=CN=C5N)[C@H](OP(=O)([O-])[O-])[C@@H]3O)[C@@H](O)[C@H]2O)C=CC1

The same reaction in each source database:
- Rhea 76947: 3-methyl-2-aminobutane + NADP(+) + H2O = 3-methylbutan-2-one + NH4(+) + NADPH + H(+)
